Organism: Homo sapiens
Source: TCDB, family

Members (4):
- NKAIN1, NKAIN2, NKAIN3, NKAIN4

Category: Na+K+-ATPase Beta-Subunit Interacting NKAIN (NKAIN)